APC2 (adenomatosis polyposis coli 2)
Signalling relations curated in SPIKE. Organism: Homo sapiens.

Member of: APC/APC2 (family)
Downstream: APC2 inhibits (-) CTNNB1 by physical interaction [Nakagawa 1998, PMID 9823329]
Interacts with: PSTPIP1 (IP) [PMID 17353931]; TIMP2 (Y2H) [PMID 17145710, 17353931]